Organism: Homo sapiens

Receptors in cell-cell communication lists:
- NR1H2 (Oxysterols receptor LXR-beta): listed by MEBOCOST, MetaLinksDB; metabolite receptor; metabolite activation
- NR1H3 (Oxysterols receptor LXR-alpha): listed by MEBOCOST, MetaLinksDB; metabolite nuclear receptor; metabolite activation

Ligand: Desmosterol